MYC: pathway-derived functional interactions
Reactome functional interaction network. Organism: Homo sapiens.

- MYC acts on [activation, expression control, inhibition] SP3.
- MYC acts on [activation, same complex, shared input] RPL11.
- MYC acts on [expression control, same complex, shared input] KDM5B, PIM1, TAF12.
- MYC acts on [expression control, same reaction] BRCA1.
- MYC acts on [expression control, shared input] IRF8.
- MYC acts on [expression control] ADAMTS16, AEBP2, AGRN, AGT, AHCY, AJUBA, AKR1A1, AKR1C3, ANP32B, APC2, APEX1, ARHGDIA, ATF1, ATF4, BAG6, BATF, BCAS3, BCL2L11, BMP7, BRD2, BRD9, BRIP1, C11ORF54, CAD, CARD6, CARD8, CBX5, CCDC124, CCL14, CCN4, CCT2, CDK4, COMT, CRKL, CRLF1, CSF1, CTCFL, CTNNA1, CTSC, CYB561, DBP, DCLRE1B, DCN, DDX21, DDX42, DDX5, DGCR8, DHRS2, DNAJC2, DNMT1, ECD, ECE2, EDN1, EEF1D, EIF4A1, EIF5A, ENO1, ERBB3, ETV4, FABP1, FABP3, FCMR, FGF21, FGFR3, FN1, FOXA1, FOXF1, FOXL1, G6PC1, GABPB1, GALR1, GDF2, GNB1L, GNL3, GPR132, GRHL3, GTF2H1, GTF3C4, HAMP, HCFC1, HEATR1, HIGD2A, HIPK1, HIRA, HNRNPK, HPN, HSF2BP, HSP90AB1, HSPA9, HSPD1, IARS1, ID1, IGF2, IGSF1, IL2RG, ILF3, ING5, INSIG2, IRF4, ITGB1BP1, KDM4C, KEAP1, KLF1, KRT6A, LDHA, LRRC32, MACROD1, MAGEA12, MAGEA2, MAGEA3, MAGEC2, MAP2K7, MAPK1, MAT2A, MGME1, MLLT10, MSH5, MTHFD2, NACC1, NAT10, NCOA3, NEDD8, NFE2L2, NFIX, NFKBIA, NFX1, NKD1, NLE1, NME1, NME2, NOLC1, NOP53, NOTUM, NPM1, NR0B2, NR1D1, NSD2, OCA2, ODC1, PAICS, PAK1IP1, PBRM1, PCBP1, PDCD1, PDE4A, PDGFRB, PFAS, PGK1, PHF19, PKN1.
- MYC acts on [expression control] PLCG2, PMS2, POLE3, POLR2E, PPIA, PPM1D, PPP1R10, PPRC1, PRAME, PRKCB, PRMT1, PRMT5, PRMT6, PRPF6, PSMC5, PSMD9, PTBP1, PUS1, QKI, RACK1, RAD1, RAD23A, RAD50, RAD51C, RAMP2, RBP4, RBPJ, REPIN1, RPL10, RPL10A, RPL21, RPL23, RPL35, RPL5, RPLP0, RPS15A, RPS5, RPS6, RRP1B, RSBN1, RSL1D1, SBK2, SBNO2, SCAND1, SCAND3, SDF2L1, SFRP1, SGK1, SKAP1, SKIDA1, SLC22A12, SLC2A4RG, SNX5, SOX15, SPHK1, SPHK2, SPI1, SRD5A1, SRM, SRSF2, STAT5A, STK4, SUB1, SUPV3L1, TAF1D, TAF4B, TAF5L, TBL1X, TBRG4, TBX2, TBX21, TBX4, TCF12, TESC, TEX15, TGIF2, THAP5, THAP7, THBS1, TRIM37, TRIP13, TXNRD2, UBA1, UBAP2, UBE2D3, UBE2L3, UBE2V1, UCN3, UHRF2, USP36, USPL1, WDR4, YBX1, ZFP36L2, ZMYND8, ZNF121, ZNF131, ZNF217, ZNF239, ZNF280B, ZNF280D, ZNF3, ZNF331, ZNF460, ZNF587, ZNF593, ZNF595, ZNF605, ZNF718, ZNF805.
- MYC acts on and is acted on by [activation, expression control] RPS6KB1.
- MYC acts on and is inhibited (-) by [activation, inhibition] E2F4, E2F5, HDAC2, LIN37, LIN52, LIN54, LIN9, RBBP4, RBL2, TWIST1.
- MYC inhibits (-) [activation, expression control, inhibition] SP1.
- MYC inhibits (-) [inhibition, same complex, shared input] ACTL6A, KAT5, RUVBL1, RUVBL2, TRRAP.
- MYC inhibits (-) and is acted on by [activation, expression control, inhibition] TFAP2A.
- MYC inhibits (-) and is acted on by [activation, inhibition, same complex, shared input] SMAD2.
- MYC inhibits (-) and is acted on by [activation, inhibition] CREB1, FOXO3, TBP.
- MYC inhibits (-) and is acted on by [catalysis, inhibition, same complex, same reaction, shared input] CREBBP, EP300.
- MYC is acted on by [activation, catalysis, same complex, same reaction, shared input] SMAD4.
- MYC is acted on by [activation, catalysis] MAPK11, MAPK14.
- MYC is acted on by [activation, expression control, same complex, same reaction, shared input] SMAD3.
- MYC is acted on by [activation, same complex, same reaction, shared input] ZBTB17.
- MYC is acted on by [activation, same complex, shared input] NFYA, NFYB, NFYC, TP73.
- MYC is acted on by [activation] AXIN1, FBXW7, GSK3B, HUWE1, PAK2, PIK3CA, PIK3R1, PIN1, PPP2CA, PPP2R5A, SKP2.
- MYC is acted on by [catalysis, expression control] LEF1, SMARCA4.
- MYC is acted on by [catalysis, shared input] TCF7L1, TCF7L2.
- MYC is acted on by [catalysis] ARID1A, BCL9, CTNNB1, EP400, HELLS, HLTF, MAPK12, MAPK13, PYGO1, PYGO2, SMAD1, SMARCA1, SMARCA2, SMARCA5, SMARCAL1, SMARCB1, SMARCC1, SMARCC2, SMARCD1, SMARCD2, SMARCD3, SMARCE1, SRCAP.
- MYC is acted on by [expression control] AR, CEBPE, CTCF, ESR1, ETS2, GATA2, GTF2F1, JUN, MYB, MYBL2, NFIC, NFKB1, PGR, POU2F1, POU2F2, RAD21, RELA, SMC3, STAT3, TP53, ZBTB7A.
- MYC is functionally linked, without direction, to [same complex, same reaction, shared input] HDAC3, MAX.
- MYC is functionally linked, without direction, to [same complex, shared input] CDKN2A, DNMT3A, GFI1, HBP1, KAT2A, PML, SUPT3H, SUPT7L, TAF10, TAF9, TFAP2C, TJP2.
- MYC is functionally linked, without direction, to [same complex] USP28.
- MYC is functionally linked, without direction, to [same reaction] ABL1, E2F1, MAPK3, NOTCH1, RBL1.
- MYC is functionally linked, without direction, to [shared input] PFDN5.
- MYC is inhibited by (-) [inhibition] TFDP1, TFDP2.